Benzophenanthridines
Homo sapiens, Comparative Toxicogenomics Database, MeSH D053119

Benzophenanthridines analog results in decreased expression of mRNA:
- AKT1, ASH2L, BCL2, BCL2L1, BRCA1, BRCA2, CCND1, CDH1, CDKN3, DNMT1, DNMT3B, E2F1, ERBB2, ETS1, HIC1, JUN, KITLG, MYB, NF2, RASSF1, RB1, SETD1A, SIRT1, TP73 (PMID 23117580)

Benzophenanthridines analog results in increased activity of protein:
- CASP3, CASP7, CASP8 (PMID 23117580)

Effects on cell and tissue processes:
- Benzophenanthridines analog results in increased cell death, in Breast, Cell Line, Tumor (PMID 23117580)
- Benzophenanthridines analog results in decreased cell migration, in Breast, Cell Line, Tumor (PMID 23117580)
- Benzophenanthridines analog results in decreased cell population proliferation, in Breast, Cell Line, Tumor (PMID 23117580)
